Gluconeogenesis in Urochloa panicoides (Panic liverseed grass)

Class: Carbohydrate biosynthesis

Member: Phosphoenolpyruvate carboxykinase (ATP) 1, gene PCK1, UniProt P49292, EC 4.1.1.49
  oxaloacetate + ATP = phosphoenolpyruvate + ADP + CO2 [RHEA:18617]
  Location: Cytoplasm
Member: Phosphoenolpyruvate carboxykinase (ATP) 2, gene PCK2, UniProt Q9XFA2, EC 4.1.1.49
  oxaloacetate + ATP = phosphoenolpyruvate + ADP + CO2 [RHEA:18617]
  Location: Cytoplasm
